Reaction: oleuropein 2-beta-D-glucohydrolase
KEGG reaction R11942

## Equation
Oleuropein + H2O <=> Oleuropein aglycone + D-Glucose

## Compounds
H2O (C00001, H2O)
D-Glucose (C00031, C6H12O6)
Oleuropein (C09794, C25H32O13)
Oleuropein aglycone (C21786, C19H22O8)

## Substrate-product pairs
D-Glucose / Oleuropein (RC00049)
Oleuropein / Oleuropein aglycone (RC00049)

## Enzymes
oleuropein beta-glucosidase (EC 3.2.1.206)

## Orthologs
oleuropein beta-glucosidase (OEGLU, K22425)

## Cross-references
RHEA: 55743
